Tusc2 (MGI:MGI:1931086)
Organism: Mus musculus
Type: Gene Ontology causal activity model

Annotated activities:
- Tusc2 acts causally upstream of or within interleukin-15 production [mutant phenotype: PMID 17318811]
- Tusc2 acts causally upstream of or within regulation of reactive oxygen species metabolic process [mutant phenotype: PMID 22513871]
- Tusc2 acts causally upstream of or within positive regulation of interleukin-10 production [mutant phenotype: PMID 24042119]
- Tusc2 acts causally upstream of or within natural killer cell differentiation (occurs in spleen; results in acquisition of features of natural killer cell) [mutant phenotype: PMID 17318811]
- Tusc2 acts causally upstream of or within cell maturation (occurs in bone marrow; results in maturation of natural killer cell) [mutant phenotype: PMID 17318811]
- Tusc2 acts causally upstream of or within defense response to Gram-negative bacterium [mutant phenotype: PMID 24042119]
- Tusc2 acts causally upstream of or within cell maturation (results in maturation of natural killer cell) [genetic interaction: PMID 17318811]
- Tusc2 acts causally upstream of or within regulation of mitochondrial membrane potential [mutant phenotype: PMID 24042119]
- Tusc2 acts causally upstream of or within phagocytosis [mutant phenotype: PMID 24042119]
- Tusc2 acts causally upstream of or within regulation of mitochondrial membrane potential (occurs in leukocyte; occurs in peritoneal cavity) [mutant phenotype: PMID 22513871]
- Tusc2 acts causally upstream of or within inflammatory response [mutant phenotype: PMID 22513871]
- Tusc2 acts causally upstream of or within natural killer cell differentiation (occurs in liver; results in acquisition of features of natural killer cell) [mutant phenotype: PMID 17318811]
- Tusc2 acts causally upstream of or within negative regulation of interleukin-17 production [mutant phenotype: PMID 24042119]
- Tusc2 acts causally upstream of or within natural killer cell differentiation (results in acquisition of features of natural killer cell) [genetic interaction: PMID 17318811]
- Tusc2 acts causally upstream of or within cell maturation (occurs in liver; results in maturation of natural killer cell) [mutant phenotype: PMID 17318811]
- Tusc2 acts causally upstream of or within cell maturation (occurs in spleen; results in maturation of natural killer cell) [mutant phenotype: PMID 17318811]
- Tusc2 acts causally upstream of or within neutrophil-mediated killing of gram-negative bacterium [mutant phenotype: PMID 24042119]
- Tusc2 acts causally upstream of or within natural killer cell differentiation (occurs in bone marrow; results in acquisition of features of natural killer cell) [mutant phenotype: PMID 17318811]
- Tusc2 acts causally upstream of or within chemokine (C-C motif) ligand 5 production (occurs in T cell; occurs in spleen) [mutant phenotype: PMID 22513871]
- Tusc2 has no recorded molecular function [no data found: GO_REF:0000015]
Other statements:
- Tusc2 (located in mitochondrion) [direct assay: PMID 17318811]